Benzyl isothiocyanate (cpd01989) in ModelSEED biochemistry

formula C8H7NS, charge 0, mass 149.0; SMILES S=C=NCc1ccccc1; InChIKey MDKCFLQDBWCQCV-UHFFFAOYSA-N

Synonyms: (isothiocyanatomethyl)benzene; Benzylsenfoel; Isothiocyanic acid, benzyl ester; alpha-isothiocyanatotoluene; benzylisothiocyanate

KEGG C03098; MetaCyc BENZYL-ISOTHIOCYANATE; ChEBI 17484

Formed in:
- Benzyl thiocyanate <=> Benzyl isothiocyanate (rxn02818, EC 5.99.1.1)
- benzylglucosinolate aglycone => Sulfate + Benzyl isothiocyanate (rxn22323)